Reaction: NADH + H+ + Isatin <-> NAD+ + 2,3-Dihydroxyindole (SABIO-RK)

Rattus norvegicus: 3(or 17)beta-hydroxysteroid dehydrogenase (EC 1.1.1.51), Akr1c12 (Q2MHD9). Source: Molecular cloning of a novel type of rat cytoplasmic 17beta-hydroxysteroid dehydrogenase distinct from the type 5 isozyme (PMID 16788056).
  H+ + NADH + Isatin => NAD+ + 2,3-Dihydroxyindole; tissue liver; rate law Michaelis-Menten; recombinant; pH 7.4, 25 °C; concentration(NADH) 0.0001 M, kcat 1.75 s^-1, Km(Isatin) 2.2e-06 M, kcat/Km(Isatin) 8e+05 M^-1 s^-1
Schizosaccharomyces pombe: With NAD(+) or NADP(+) as acceptor (EC 1.1.1), SPAC19G12.09 (O13848). Source: Identification of a novel NADH-specific aldo-keto reductase using sequence and structural homologies (PMID 16813561).
  NADH + Isatin => 2,3-Dihydroxyindole + NAD+; rate law Substrate inhibition; recombinant; pH 7, 25 °C; kcat 4.2 ± 0.6 s^-1, Km(NADH) 5.33e-05 ± 1.1e-05 M
  Isatin + NADH => NAD+ + 2,3-Dihydroxyindole; rate law Substrate inhibition; recombinant; pH 7, 25 °C; kcat 1.4 ± 0.027 s^-1, Km(Isatin) 1.7e-05 ± 1.6e-06 M
  Isatin + NADH => 2,3-Dihydroxyindole + NAD+
  NADH + Isatin => NAD+ + 2,3-Dihydroxyindole
Thermotoga maritima: With NAD(+) or NADP(+) as acceptor (EC 1.1.1), TM_1743 (Q9X265). Source: Identification of a novel NADH-specific aldo-keto reductase using sequence and structural homologies (PMID 16813561).
  NADH + Isatin => 2,3-Dihydroxyindole + NAD+